MNXR107219: ATP:kanamycin 3'-O-phosphotransferase

Reaction: H(+) (MNXM1) + ADP (MNXM40333) + kanamycin 3'-phosphate (MNXM737579) = ATP (MNXM3) + kanamycin A (MNXM5195)
Mass and charge balanced.
EC numbers: 2.7.1.95 (kanamycin kinase)

The same reaction in each source database:
- KEGG R01888 (ATP:kanamycin 3'-O-phosphotransferase): ATP + Kanamycin A <=> ADP + Kanamycin A 3'-phosphate
- Rhea 24256: kanamycin A + ATP = kanamycin 3'-phosphate + ADP + H(+)
- SABIO-RK 10956: ATP + Kanamycin A = ADP + Kanamycin A 3'-phosphate
- ModelSEED rxn01378 (ATP:kanamycin 3'-O-phosphotransferase; R01888): ATP + Kanamycin A = ADP + H+ + Kanamycin 3'-phosphate
